Organism: Homo sapiens
Source: DisGeNet, disease

Members (67):
- ABCC2, ANK3, AQP4, ATP2A2, BDNF, BECN1, CASP1, CASP3, CASP8, CAT, CCL2, CCL3, CCR10, CCR2, CCR3, CCR7, CCR8, CCR9, CD40, CDH2, CNR1, CRH, DMD, EIF2AK2, EIF2AK3, EIF2S1, EPO, FOS, GAP43, GDNF, GRIA2, GRM1, GRM5, HMOX1, HSPB1, IL1RN, JUN, JUNB, JUND, KCNK5, KCNMA1, LAMP2, MEF2C, NGF, NOS1, NOS2, NTF3, NTRK2, NTRK3, PDXK
- PNPO, PTGS2, PTK2B, RET, SCN8A, SLC12A5, SLC8A1, SLC8A3, SNTA1, SRC, SSTR1, SSTR2, SSTR3, SSTR4, SSTR5, TNF, VEGFA

Category: Petit mal status